Organism: Xanthomonas citri pv. citri (strain 306)

Member: Uronate isomerase, gene uxaC (XAC4251), UniProt Q8PET9, EC 5.3.1.12
  D-glucuronate = D-fructuronate [RHEA:13049]
  aldehydo-D-galacturonate = keto-D-tagaturonate [RHEA:27702]
  Evidence for the pathway: by sequence model

Pathway: pentose and glucuronate interconversion (carbohydrate metabolism) in Xanthomonas citri pv. citri (strain 306).
